Sialic acid-binding Ig-like lectin 9 (gene SIGLEC9, UniProt Q9Y336, HMDBP14278); also called Siglec-9, CDw329, Protein FOAP-9

Organism: Homo sapiens
Specific function: Putative adhesion molecule that mediates sialic-acid dependent binding to cells. Preferentially binds to alpha-2,3- or alpha-2,6-linked sialic acid. The sialic acid recognition site may be masked by cis interactions with sialic acids on the same cell surface.
Domains: V-set (PF07686)

Pathways
Neutrophil extracellular trap formation (map04613)

Gene Ontology
Biological process: regulation of immune response; neutrophil degranulation; cell surface receptor signaling pathway; cell adhesion
Cellular component: plasma membrane; integral to plasma membrane; secretory granule membrane
Molecular function: sialic acid binding; carbohydrate binding

References
PMID 14702039, PMID 15489334, PMID 12975309, PMID 15057824, PMID 10903842, PMID 10801862, PMID 10801860